Organism: Homo sapiens

Regulation collected from pathway and interaction resources:
STAT5A (Signal transducer and activator of transcription 5A) induces transcription of [this gene product] [TFactS; PMID 16293640]
STAT5B (Signal transducer and activator of transcription 5B) induces transcription of [this gene product] [TFactS; PMID 16293640]
hsa-miR-26a-5p targets the mRNA of [this gene product] [miRTarBase; PMID 32494663]
hsa-miR-26b-5p targets the mRNA of [this gene product] [miRTarBase; PMID 25342750]
Binding partners, no direction known: HSP90AA1 [HINT, IntAct, Lit-BM-17; PMID 19875381, 23414517, 25036637, 26496610]; HSP90AB1 [HINT, HPRD, HuRI, IntAct, Lit-BM-17; PMID 26496610, 15642353, 23414517, 32296183, 25036637]; PPP5C [HPRD, Lit-BM-17; PMID 16083881, 23414517, 25036637]

Intercellular roles and location: intracellular

Target: CHORDC1
Identifier: Q9UHD1
Protein name: Cysteine and histidine-rich domain-containing protein 1